mmu-miR-669n
Mus musculus, miRTarBase

Content: experimentally tested microRNA to target interactions; genes are those of the organism named

Repressed targets with strong evidence (1):
- Senp6 (SUMO/sentrin specific peptidase 6): Luciferase reporter assay, qRT-PCR, Western blot; PMID 26807181

Weak evidence from HITS-CLIP, PMID 21258322 (7):
- Faf2 (Fas associated factor family member 2)
- Gpr146 (G protein-coupled receptor 146)
- Slco2a1 (solute carrier organic anion transporter family, member 2a1)
- Tmem242 (transmembrane protein 242)
- Ints6 (integrator complex subunit 6)
- Txndc9 (thioredoxin domain containing 9)
- Tmem278 (transmembrane protein 278)

Weak evidence from HITS-CLIP, PMID 23142080 (25):
- 5730507C01Rik (RIKEN cDNA 5730507C01 gene)
- Atxn3 (ataxin 3)
- Bean1 (brain expressed, associated with Nedd4, 1)
- Cdc14b (CDC14 cell division cycle 14B)
- Cdk13 (cyclin dependent kinase 13)
- Edaradd (EDAR associated via death domain)
- Fam227a (family with sequence similarity 227, member A)
- Fbxl18 (F-box and leucine-rich repeat protein 18)
- Fyn (Fyn proto-oncogene, Src family tyrosine kinase)
- Gpr35 (G protein-coupled receptor 35)
- Hecw1 (HECT, C2 and WW domain containing E3 ubiquitin protein ligase 1)
- Hs3st3b1 (heparan sulfate (glucosamine) 3-O-sulfotransferase 3B1)
- Mctp2 (multiple C2 domains, transmembrane 2)
- Ncbp3 (nuclear cap binding subunit 3)
- Nrxn1 (neurexin I)
- Nrxn3 (neurexin III)
- Ocrl (OCRL, inositol polyphosphate-5-phosphatase)
- Prkd3 (protein kinase D3)
- Rnf11 (ring finger protein 11)
- Rnf6 (ring finger protein (C3H2C3 type) 6)
- Rspry1 (ring finger and SPRY domain containing 1)
- Slf2 (SMC5-SMC6 complex localization factor 2)
- Usp2 (ubiquitin specific peptidase 2)
- Yipf5 (Yip1 domain family, member 5)
- Zfhx3 (zinc finger homeobox 3)

Weak evidence from HITS-CLIP, PMID 23597149 (18):
- Ly6g6c (lymphocyte antigen 6 family member G6C)
- Slc25a21 (solute carrier family 25 (mitochondrial oxodicarboxylate carrier), member 21)
- Ackr4 (atypical chemokine receptor 4)
- Creg2 (cellular repressor of E1A-stimulated genes 2)
- Tmem151b (transmembrane protein 151B)
- Uncx (UNC homeobox)
- Mapkbp1 (mitogen-activated protein kinase binding protein 1)
- Gcm1 (glial cells missing homolog 1)
- Gria3 (glutamate receptor, ionotropic, AMPA3 (alpha 3))
- Pgm5 (phosphoglucomutase 5)
- Ssr1 (signal sequence receptor, alpha)
- Zfp92 (zinc finger protein 92)
- Barhl2 (BarH like homeobox 2)
- Nab1 (Ngfi-A binding protein 1)
- Mlec (malectin)
- Man2a2 (mannosidase 2, alpha 2)
- Tmem47 (transmembrane protein 47)
- Zscan29 (zinc finger SCAN domains 29)

Weak evidence from HITS-CLIP, PMID 25083871 (15):
Acadm, Asap3, Atxn1, Fbxl14, Frk, Gcnt4, Gla, Gm4841, Haus2, Mill1, Npr3, Nus1, Ppp4r2, Prkab2, Zfp68
